lactose degradation II

Source: MetaCyc pathway diagram

Identifier: LACTOSEUTIL-PWY

Processes:
1. α-lactose + A => A(H2) + 3'-ketolactose
   catalysed by: lactose 3-dehydrogenase (LacA, LacB, LacC); D-glucoside-3-dehydrogenase (needs or is activated by FAD) (inhibited by p-chloromercuribenzoate)
2. 3'-ketolactose + H2O => 3-keto-β-D-galactose + D-glucopyranose
   catalysed by: α-D-3-ketoglucoside 3-ketoglucohydrolase
3. NADPH + 3-keto-β-D-galactose + H+ => D-galactopyranose + NADP+
